PFA4, Pfa4p (Saccharomyces cerevisiae S288c)

Lipid-related gene in the LIPID MAPS Proteome Database (LMP007523). Gene ID 854159. UniProt Q12006.

Synonyms: -
Alternate names: Pfa4p
EC Number: 2.3.1.225
Catalytic Activity: Palmitoyl-CoA + [protein]-L-cysteine = [protein]-S-palmitoyl-L-cysteine + CoA.
Function: Can palmitoylate RAS2 in vitro. {ECO:0000269 PubMed:12379641}.
Ptm: Autopalmitoylated.
Similarity: Belongs to the DHHC palmitoyltransferase family. PFA4 subfamily. {ECO:0000305}.
Similarity: Contains 1 DHHC-type zinc finger. {ECO:0000255 PROSITE-ProRule:PRU00067}.
Subcellular Location: Endoplasmic reticulum membrane {ECO:0000269 PubMed:15973437}; Multi-pass membrane protein {ECO:0000269 PubMed:15973437}.
GO function: palmitoyltransferase activity (IDA); protein-cysteine S-palmitoyltransferase activity (IEA); zinc ion binding (IEA)
GO process: protein palmitoylation (IDA)
GO component: endoplasmic reticulum (IDA); integral component of membrane (IEA)
Domains: Zinc finger, DHHC-type, palmitoyltransferase